# PAN2-PAN3 deadenylation complex
Type: complex
Organism: Homo sapiens
Identifier: SIGNOR-C553
Members: PAN2, PAN3

Targets:
1. PAN2-PAN3 deadenylation complex (complex) destabilizes messenger RNA (small molecule) by chemical modification. PMID 34280615